Synthetic ethylene glycol (EG) assimilation pathways that use glycolaldehyde (GA) as key intermediate
From plastic waste to bioprocesses: Using ethylene glycol from polyethylene terephthalate biodegradation to fuel Escherichia coli metabolism and produce value-added compounds. Alexandra Balola, et al. Metab Eng Commun. 2024 Dec;19(NA). PMC11667706, F6

Synthetic ethylene glycol (EG) assimilation pathways that use glycolaldehyde (GA) as key intermediate. The pathways (A) Synthetic Acetyl-CoA (SACA) pathway, (B) Ara5P-dependent GA assimilation (GAA) pathway, (C) Ara5P-GAA pathway applied in vivo, (D) GA-allose 6-phosphate assimilation (GAPA) pathway, (E) The tartronyl-CoA (TrCoA) pathway and (F) 2,4-dihydroxybutyric acid (DHB) production pathway are shown, along with the stoichiometric equations for each pathway where the EG to GA reaction is hypothetically considered. When the EG to GA pathway is depicted in grey means that this reaction was not included in the referred report. List of abbreviations in alphabetical order: A6P, allose 6-phosphate; AcCoa, acetly-CoA; AcP, acetyl-phosphate; ACPS, acetyl-phosphate synthase from Actinobacteria; AlsE, d-allulose-6-phosphate 3-epimerase from Escherichia coli; Ara5P, d-arabinose 5-phosphate; Au6P, d-allulose 6-phosphate; CaPkt, phosphoketolase from Clostridium acetobutylicum; DeoC, 2-deoxy-d-ribose-5-phosphate aldolase from E. coli; DHB, 2,4-dihydroxybutyric acid; E4P, erythrose 4-phosphate; EG, ethylene glycol; F6P, d-fructose 6-phosphate; FA, formaldehyde; FpK, F6P phosphoketolase from Bifidobacterium adolescentis; FsaA, d-fructose 6-phosphate aldolase from E. coli; FucO, EG oxidoreductase from E. coli; G3P, glyceraldehyde-3-phophate; GA, glycolaldehyde; Gals, GA synthase from Pseudomonas putida; GCC, engineered glycolyl-CoA carboxale from Methylorubrum extorquens; Gox0313, alcohol dehydrogenase from Gluconobacter oxidant; HCO3−, hydrogen carbonate; HhAraD, l-fuconate dehydratase from Herbaspirillum huttiense; KdsD, Ara5P isomerase from E. coli; Mdh5Q, malate dehydrogenase mutant from E. coli; OHB, 2-oxo-4-hydroxybutyrate; PcTadH, d-threo-aldose 1-dehydrogenase from Paraburkholderia caryophylli; PduP, aldehyde dehydrogenase of Rhodopseudomonas palustris; Pta, phosphate acetyltransferase from E. coli; R5P, ribose 5-phosphate; RpE, d-ribulose 5-phosphate epimerase from E. coli; RpiB, allose-6-phosphate isomerase/R5P isomerase B from E. coli; Ru5P, ribulose 5-phosphate; TalBF178Y, transaldolase B mutant F178Y from E. coli; TCR, tartronyl-CoA reductase from Chloroflexus aurantiacu; TtLac11, gluconolactonase from Thermogutta terrifontis; XpK, xylulose 5-phosphate phosphoketolase from Pseudomonas stutzeri; Xu5P, d-xylulose 5-phosphate. Created with BioRender.com
